# 4-aminobutanoate:pyruvate aminotransferase
KEGG reaction R10178

## Equation
4-Aminobutanoate + Pyruvate <=> Succinate semialdehyde + L-Alanine

## Compounds
* Pyruvate (C00022, C3H4O3)
* L-Alanine (C00041, C3H7NO2)
* Succinate semialdehyde (C00232, C4H6O3)
* 4-Aminobutanoate (C00334, C4H9NO2)

## Substrate-product pairs
* Pyruvate / L-Alanine (RC00008)
* Succinate semialdehyde / 4-Aminobutanoate (RC00062)

## Pathways
* Alanine, aspartate and glutamate metabolism (map00250)
* Butanoate metabolism (map00650)
* Metabolic pathways (map01100)
* Microbial metabolism in diverse environments (map01120)

## Modules
* GABA (gamma-Aminobutyrate) shunt (M00027)

## Enzymes
* 4-aminobutyrate---pyruvate transaminase (EC 2.6.1.96)

## Orthologs
* 4-aminobutyrate---pyruvate transaminase (POP2, K16871): Arabidopsis POP2

## Cross-references
* RHEA: 32266
